Category: Retinal Detachment
Organism: Homo sapiens
Source: DisGeNet, disease

Members (9):
1. AIFM1, APAF1, CASP3, CASP9, COL2A1, CRB1, HP, IFNA2, PRKCQ